# L-arginine:L-lysine amidinotransferase
KEGG reaction R12506

[Equation]
L-Arginine + L-Lysine <=> L-Ornithine + Homoarginine

[Compounds]
  L-Lysine (C00047, C6H14N2O2)
  L-Arginine (C00062, C6H14N4O2)
  L-Ornithine (C00077, C5H12N2O2)
  Homoarginine (C01924, C7H16N4O2)

[Substrate-product pairs]
  L-Arginine / L-Ornithine (RC00024)

[Enzymes]
  L-arginine:L-lysine amidinotransferase (EC 2.1.4.3)
